Protein: TRPA1 (transient receptor potential cation channel subfamily A member 1)
Species: Homo sapiens
Database: PhosphoSitePlus regulatory sites
Protein type: Membrane protein, integral; Membrane protein, multi-pass
UniProt: O75762

Modified sites with a known effect (2):
- S602 phosphorylation: VVLTIIRsKRWDECL | domain Ank_2 | function: protein conformation; activity, inhibited | note: inactivate human TRPA1 channel | PMID 33121177
- T673 phosphorylation: PLEFTKKtPTQDVIY | function: activity, induced | PMID 27345869
